Curated chemical-gene interactions, Comparative Toxicogenomics Database
Organism: Mus musculus

The compound results in decreased activity of protein:
- Rpe65 (PMID 19060264)

Interactions in context:
- LRAT protein results in increased acylation of the compound (PMID 16216874)
- the compound inhibits the reaction [RDH12 protein mutant form results in increased abundance of Retinoids] (PMID 18048336)
- the compound inhibits the reaction [RDH8 protein mutant form results in increased abundance of Retinoids] (PMID 18048336)
- [the compound results in decreased activity of RPE65 protein] which results in decreased uptake of Manganese (PMID 19060264)

Compound: retinylamine (MeSH C009167)
